EC 2.7.6.1, ribose-phosphate diphosphokinase (SABIO-RK enzyme)
Other names: ATP:D-ribose-5-phosphate diphosphotransferase; ribose-phosphate pyrophosphokinase; PRPP synthetase; phosphoribosylpyrophosphate synthetase; PPRibP synthetase; PP-ribose P synthetase; 5-phosphoribosyl-1-pyrophosphate synthetase; 5-phosphoribose pyrophosphorylase; 5-phosphoribosyl-alpha-1-pyrophosphate synthetase; phosphoribosyl-diphosphate synthetase; phosphoribosylpyrophosphate synthase; pyrophosphoribosylphosphate synthetase; ribophosphate pyrophosphokinase; ribose-5-phosphate pyrophosphokinase
Class: Transferases > Transferring phosphorous-containing groups > Diphosphotransferases

Reactions measured:
- ATP + D-Ribose 5-phosphate <-> AMP + 5-Phospho-alpha-D-ribose 1-diphosphate
- D-Ribose 5-phosphate + dATP <-> dAMP + 5-Phospho-alpha-D-ribose 1-diphosphate
- GTP + D-Ribose 5-phosphate <-> 5-Phospho-alpha-D-ribose 1-diphosphate + GMP
- CTP + D-Ribose 5-phosphate <-> CMP + 5-Phospho-alpha-D-ribose 1-diphosphate
- UTP + D-Ribose 5-phosphate <-> UMP + 5-Phospho-alpha-D-ribose 1-diphosphate
- D-Ribose 5-phosphate + PrsA <-> Enzyme-ligand complex
- ATP + PrsA <-> Enzyme-ligand complex
- AMP-PNP + PrsA <-> Enzyme-ligand complex
- ADP + PrsA <-> Enzyme-ligand complex